Possible Homo sapiens genes, matched automatically to the figure's text: ETV6, VEGFA, FLI1, GATA2, ETV2, FLT4, ELK3, EGFL7, FLT1, SOX7

Caption: The adult haemangioblast genetic regulatory network. Network summarising the genetic interactions programming adult haemangioblasts in the DLP as determined by MO knockdown. Strikingly, somitic VEGFA is absolutely essential for Flk1 receptor activation in haemangioblast precursors; this activation results in the establishment of endogenous, cell-autonomous VEGFA signalling. Importantly, Scl expression and haemangioblasts cannot be specified unless this endogenous VEGFA signalling synergises with a VEGFA-independent pathway controlled by Fli1 and Etv2. The timing and tissue of expression is denoted by the position of the gene on the network, whereas its relationships with genes expressed at the same time or later is depicted by an arrow from the regulating gene to the regulated gene. Arrows with chevrons indicate the interaction between VEGFA and its receptor, Flk1. P indicates paracrine VEGFA signalling, whereas A indicates endogenous autocrine signalling. The red circle represents the formation of a well-characterised protein complex between Scl and Lmo2.
Paper: VEGFA-dependent and -independent pathways synergise to drive Scl expression and initiate programming of the blood stem cell lineage in Xenopus. Aldo Ciau-Uitz, et al. Development. 2013 Jun 15;140(12):2632-2642. PMC3666388, F5
Pathway figure: Adult haemangioblast genetic regulatory network
